Tryptophan (Trp) metabolism and AhR pathway in health and disease
Nutritional Therapy to Modulate Tryptophan Metabolism and Aryl Hydrocarbon-Receptor Signaling Activation in Human Diseases. Mohammed Ghiboub, et al. Nutrients. 2020 Sep;12(9):2846. PMC7551725, F2

Schematic overview of tryptophan (Trp) metabolism and AhR pathway in health and disease. Panel (A) depicts the Trp metabolism and AhR pathway in a healthy adult, and its roles on immune and epithelial homeostasis. Panel (B) illustrates how IBD and metabolic diseases compromise the AhR pathway which affects intestinal permeability, inflammation and tissue regeneration. Panel (C) describes how neurological disorders affect Trp metabolism and AhR pathway in order to worsen symptoms of neurodegeneration. Panel (D) illustrates how tumors use Trp and activate AhR in order to proliferate. Panel (E) depicts immune AhR activation by coronaviruses in order to inhibit antiviral response and promote proliferation. Green arrows represent IDO1 production, large green arrows represent high production and the narrow arrows represent low production. Brown arrows represent AhR activation, large brown arrows represent high activation of AhR, and the narrow arrows represent low activation of AhR.

Candidate Homo sapiens genes, from OCR of the figure and alias matching: AHR, IDO1, STAT3
Candidate Mus musculus genes, from OCR of the figure and alias matching: Ahr, Ido1, Stat3
